(2S)-alpha-leucine 2,3-aminomutase
KEGG reaction R01091

[Equation]
L-Leucine <=> (3R)-beta-Leucine

[Compounds]
  L-Leucine (C00123, C6H13NO2)
  (3R)-beta-Leucine (C02486, C6H13NO2)

[Substrate-product pairs]
  L-Leucine / (3R)-beta-Leucine (RC00449)

[Enzymes]
  leucine 2,3-aminomutase (EC 5.4.3.7)

[Cross-references]
  RHEA: 10287
